Bcl2-Becn1 complex
Mus musculus, CORUM

Results demonstrate that disruption of the Bcl2-Becn1 complex is an effective mechanism to increase autophagy, prevent premature ageing, improve healthspan and promote longevity in mammals.

Synonyms: beclin 1\u2013BCL2 complex
Cell line: C57BL/6J mice
Purification: coimmunoprecipitation
Reference: PMID 29849149

Subunits (2):
- Bcl2 (B cell leukemia/lymphoma 2): Apoptosis regulator Bcl-2
- Becn1 (beclin 1, autophagy related): Beclin-1
